Organism: Escherichia coli O6:H1 (strain CFT073 / ATCC 700928 / UPEC)

Member: KHG/KDPG aldolase, gene eda (c2263), UniProt P0A956, EC 4.1.3.42, 4.1.2.14
  2-dehydro-3-deoxy-6-phospho-D-gluconate = D-glyceraldehyde 3-phosphate + pyruvate [RHEA:17089]
  (4S)-4-hydroxy-2-oxoglutarate = glyoxylate + pyruvate [RHEA:35639]
  Location: Cytoplasm
  Function: Involved in the degradation of glucose via the Entner-Doudoroff pathway (By similarity). Catalyzes the reversible, stereospecific retro-aldol cleavage of 2-keto-3-deoxy-6-phosphogluconate (KDPG) to pyruvate and D-glyceraldehyde-3-phosphate (By similarity). In addition to its KDPG aldolase activity, catalyzes the reversible cleavage of 2-keto-4-hydroxyglutarate (KHG) to glyoxylate and pyruvate (By similarity). The enzyme is stereoselective for the S-enantiomer of KHG (By similarity). Cleavage of KHG could serve in tricarboxylic acid (TCA) cycle regulation or, when operating in the reverse direction, in the detoxification of glyoxylate (By similarity).
  Evidence for the pathway: by similarity

Pathway: glyoxylate and dicarboxylate metabolism (carbohydrate metabolism) in Escherichia coli O6:H1 (strain CFT073 / ATCC 700928 / UPEC).
